Organism: Homo sapiens

Regulation collected from pathway and interaction resources:
1. CREB1 (Cyclic AMP-responsive element-binding protein 1) induces transcription of [this gene product] [TransmiR; PMID 20624818, 23185366, 26091714]
2. YY1 (Transcriptional repressor protein YY1) represses transcription of [this gene product] [TransmiR; PMID 26104682, 26800240]
3. CBX7 (Chromobox protein homolog 7) represses transcription of [this gene product] [TransmiR; PMID 26416703]
4. DLX5 (Homeobox protein DLX-5) induces transcription of [this gene product] [TransmiR; PMID 25937343]
5. EZH2 (Histone-lysine N-methyltransferase EZH2) represses transcription of [this gene product] [TransmiR; PMID 26800240]
6. MYC (Myc proto-oncogene protein) induces transcription of [this gene product] [TransmiR; PMID 26459601]
7. MYCN (N-myc proto-oncogene protein) induces transcription of [this gene product] [TransmiR; PMID 20173740]
8. NFATC1 (Nuclear factor of activated T-cells, cytoplasmic 1) induces transcription of [this gene product] [TransmiR; PMID 24335970]
9. NFKB1 (Nuclear factor NF-kappa-B p105 subunit) induces transcription of [this gene product] [TransmiR; PMID 25149473]
10. PROX1 (Prospero homeobox protein 1) induces transcription of [this gene product] [TransmiR; PMID 23045246]
11. REST (RE1-silencing transcription factor) regulates transcription of [this gene product] [ENCODE, TransmiR; PMID 20624818]
12. SOX2 (Transcription factor SOX-2) represses transcription of [this gene product] [TransmiR; PMID 25156079]
13. TP53 (Cellular tumor antigen p53) induces transcription of [this gene product] [TransmiR; PMID 26886852]

Target: hsa-miR-9
Identifier: MIMAT0000441